MNXR110765: Formation of 9 (10)-Epome

Reaction: (9Z,12Z)-octadecadienoate (MNXM1108069) + 2 H(+) (MNXM1) + O2 (MNXM735438) + NADPH (MNXM738702) = (9R,10S)-9(10)-EpOME (MNXM1108384) + NADP(+) (MNXM5) + H2O (WATER)
Mass and charge balanced.
EC numbers: 1.14.14.-; 1.14.14.1 (unspecific monooxygenase)

The same reaction in each source database:
- BiGG C14825c (Formation of 9 (10)-Epome): H2O H2O + Nicotinamide adenine dinucleotide phosphate + 9(10)-EpOME = H+ + Nicotinamide adenine dinucleotide phosphate - reduced + O2 O2 + Linoleic acid (all cis C18:2) n-6
- KEGG R07055: Linoleate + Oxygen + NADPH + H+ <=> 9(10)-EpOME + NADP+ + H2O
- ModelSEED rxn04861 (R07055): NADPH + O2 + H+ + Linoleate = H2O + NADP + 9(10)-EpOME
- VMH C14825c: O2 + h + Nicotinamide adenine dinucleotide phosphate - reduced + linoleate => Water + Nicotinamide adenine dinucleotide phosphate + 9(10)-EpOME
- VMH HMR_2456: O2 + h + Nicotinamide adenine dinucleotide phosphate - reduced + linoleate => Water + Nicotinamide adenine dinucleotide phosphate + 9(10)-EpOME
